EC 1.2.5.2: aldehyde dehydrogenase (quinone)

Reaction catalysed:
- an aldehyde + a quinone + H2O = a quinol + a carboxylate + H(+)
Other names: aldehyde dehydrogenase (acceptor)
Comments:
- Wide specificity; acts on straight-chain aldehydes up to C10, aromatic aldehydes, glyoxylate and glyceraldehyde.
- Formerly EC 1.2.99.3.
Class: Oxidoreductases (EC 1.-.-.-) > Acting on the aldehyde or oxo group of donors (EC 1.2.-.-) > With a quinone or similar compound as acceptor (EC 1.2.5.-)
Rhea reactions: an aldehyde + a quinone + H2O = a quinol + a carboxylate + H(+) (RHEA:13881)
Cofactors recorded on its proteins: FAD (2), [2Fe-2S] cluster (1), pyrroloquinoline quinone (1)

Swiss-Prot proteins (4 in 3 organisms):
- Amycolatopsis methanolica: P80472
- Comamonas testosteroni (Pseudomonas testosteroni): P80704, P80705
- Gluconacetobacter polyoxogenes (Acetobacter polyoxogenes): P17201
